botulinum toxin type G
Mus musculus, Comparative Toxicogenomics Database, MeSH C488535

Interactions in context:
- botulinum toxin type G results in increased cleavage of and results in increased degradation of VAMP2 protein (PMID 26615023)

Effects on cell and tissue processes:
- botulinum toxin type G results in decreased spontaneous neurotransmitter secretion, in Mouse Embryonic Stem Cells, Neurons (PMID 26615023)
